Pentose phosphate pathway
Organism: Saccharomyces cerevisiae. WikiPathways WP369.
Classified as: classic metabolic pathway; pentose phosphate pathway

The pentose phosphate pathway is important for generating NADPH, which is a source of reducing energy, as well as a variety of sugar molecules that are required for the biosynthesis of nucleic acids and  amino acids. This pathway is also important for protecting yeast from oxidative  stress, since NADPH is an essential cofactor for glutathione- and thioredoxin-dependent enzymes that defend cells against oxidative damage. The pentose phosphate pathway is of industrial interest for the fermentation of xylose to ethanol. Xylose is the predominant sugar found in biomass such as agricultural wastes, wood, municipal solid wastes, and wastes from pulp and paper industries, and possibly could serve as a low-cost and abundant raw material for  fuel ethanol production. Saccharomyces cerevisiae does  not naturally metabolize xylose, but recombinant S. cerevisiae strains containing the xylose reductase and xylitol dehydrogenase  genes from Pichia stipitis are able to metabolize xylose via the  pentose phosphate pathway. Changes in the levels of enzymes in the pentose phosphate pathway effect the fitness, ethanol production, and amount of xylose metabolized by these recombinant xylose-utilizing strains. The pentose phosphate pathway is also of medical interest because mutations in the human homologs of some yeast pentose phosphate genes  are associated with a variety of diseases. Zwf1p is homologus to human glucose-6-phosphate dehydrogenase (G6PD), which has been  implicated in neonatal jaundice and haemolytic anemia. Sol3p and Sol4p have similarity to human PGLS, which is associated with 6- phosphogluconolactonase deficiency and may contribute to some forms  of G6PD-associated hemolytic anemia. Sol3p and Sol4p  also have similarity to human H6PD, which is associated with  cortisone reductase deficiency. Gnd1p and Gnd2p have  similarity to human PGD, mutation in which may also contribute to  some forms of G6PD-associated hemolytic anemia. Tal1p  is similar to human TALDO1, mutation in which has been reported to be associated with transaldolase deficiency and hepatosplenomegaly. Rki1p has similarity to human RPIA, which has been associated with ribose 5-phosphate isomerase deficiency, leukoencephalopathy and peripheral neuropathy.  

TKL1, TKL2, Glyceraldehyde-3-phosphate, Fructose-6-phosphate, and Xylulose-5-phosphate are duplicated for clarity, but are part of the same cytoplasmic pool.

Net Reaction Equation: 3 glucose 6-P + 6 NADP+ + 3H2O = 6 NADPH + 6 H+ + 3 CO2 + glyceraldehyde 3-P + 2 beta-D-fructose-6P

Description source: SGD pathways

Interactions:
- Glucose-6-phosphate + NADP leads to D-6-Phospho-glucono-delta-lactone + (NADPH, H⁺) (with ZWF1)
- D-6-Phospho-glucono-delta-lactone + H₂O is converted to 6-Phosphogluconate + H⁺ (with (SOL4, SOL3))
- 6-Phosphogluconate + NADP+ is converted to Ribulose-5-phosphate + (NADPH, CO₂) (with (GND1, GND2))
- (D-Ribose-5-Phosphate, Xylulose-5-phosphate) <=> (Glyceraldehyde-3-phosphate, Sedoheptulose-7-phosphate) (catalysed by (TKL1, TKL2))
- (Glyceraldehyde-3-phosphate, Sedoheptulose-7-phosphate) <=> (Erythrose-4-phosphate, Xylulose-5-phosphate) (catalysed by TAL1)
- (Erythrose-4-phosphate, Xylulose-5-phosphate) <=> (Fructose-6-phosphate, Glyceraldehyde-3-phosphate) (catalysed by TKL1)
- Xylulose-5-phosphate <=> Ribulose-5-phosphate (with RPE1)
- D-Ribose-5-Phosphate <=> Ribulose-5-phosphate (with RKI1)

Genes and proteins (10): TKL1, GND1, GND2, ZWF1, TKL2, RKI1, RPE1, SOL4, TAL1, SOL3

Metabolites: D-6-Phospho-glucono-delta-lactone (CHEBI:16938), 6-Phosphogluconate (CHEBI:48928), Fructose-6-phosphate (CAS 643-13-0), H₂O (CHEBI:15377), Glyceraldehyde-3-phosphate (CAS 591-57-1), D-Ribose-5-Phosphate (CAS 3615-55-2), NADP (CHEBI:44409), Erythrose-4-phosphate (CAS 585-18-2), Xylulose-5-phosphate (CAS 60802-29-1), NADPH (CHEBI:16474), Ribulose-5-phosphate (CAS 4151-19-3), Sedoheptulose-7-phosphate (CAS 2646-35-7), H⁺ (CHEBI:15378), Glucose-6-phosphate (CAS 59-56-3), NADP+ (CHEBI:44409), CO₂ (CHEBI:16526)

References:
- pentose phosphate pathway YeastPathways. URL https://pathway.yeastgenome.org/YEAST/NEW-IMAGE?type=PATHWAY&object=PENTOSE-P-PWY
- J. Richard Dickinson et al. (2004) Metabolism and Molecular Physiology of Saccharomyces Cerevisiae Metabolism and Molecular Physiology of Saccharomyces Cerevisiae. DOI 10.1201/9780203503867
- Banki K et al. (1994) Cloning and expression of the human gene for transaldolase. A novel highly repetitive element constitutes an integral part of the coding sequence. J Biol Chem. PMID 8300619
- Blank LM et al. (2005) Large-scale 13C-flux analysis reveals mechanistic principles of metabolic network robustness to null mutations in yeast. Genome Biol. PMID 15960801
- Collard F et al. (1999) Identification of the cDNA encoding human 6-phosphogluconolactonase, the enzyme catalyzing the second step of the pentose phosphate pathway(1). FEBS Lett. PMID 10518023
- Graille M et al. (2005) Crystal structure of the S. cerevisiae D-ribose-5-phosphate isomerase: comparison with the archaeal and bacterial enzymes. Biochimie. PMID 16054529
- Jeppsson M et al. (2002) Reduced oxidative pentose phosphate pathway flux in recombinant xylose-utilizing Saccharomyces cerevisiae strains improves the ethanol yield from xylose. Appl Environ Microbiol. PMID 11916674
- Kondo H et al. (2004) Pyridoxine biosynthesis in yeast: participation of ribose 5-phosphate ketol-isomerase. Biochem J. PMID 14690456
- Lindqvist Y et al. (1992) Three-dimensional structure of transketolase, a thiamine diphosphate dependent enzyme, at 2.5 A resolution. EMBO J. PMID 1628611
- Maaheimo H et al. (2001) Central carbon metabolism of Saccharomyces cerevisiae explored by biosynthetic fractional (13)C labeling of common amino acids. Eur J Biochem. PMID 11298766
- Minard KI et al. (2001) Antioxidant function of cytosolic sources of NADPH in yeast. Free Radic Biol Med. PMID 11557322
- Minard KI et al. (2005) Sources of NADPH in yeast vary with carbon source. J Biol Chem. PMID 16179340
- Minard KI et al. (1998) Sources of NADPH and expression of mammalian NADP+-specific isocitrate dehydrogenases in Saccharomyces cerevisiae. J Biol Chem. PMID 9813062
- Miosga T et al. (1996) Cloning and characterization of the first two genes of the non-oxidative part of the Saccharomyces cerevisiae pentose-phosphate pathway. Curr Genet. PMID 8929392
- Pitkänen JP et al. (2005) Xylose chemostat isolates of Saccharomyces cerevisiae show altered metabolite and enzyme levels compared with xylose, glucose, and ethanol metabolism of the original strain. Appl Microbiol Biotechnol. PMID 15630585
- Schaaff-Gerstenschläger I et al. (1993) TKL2, a second transketolase gene of Saccharomyces cerevisiae. Cloning, sequence and deletion analysis of the gene. Eur J Biochem. PMID 7916691
- Slekar KH et al. (1996) The yeast copper/zinc superoxide dismutase and the pentose phosphate pathway play overlapping roles in oxidative stress protection. J Biol Chem. PMID 8910528
- Walfridsson M et al. (1995) Xylose-metabolizing Saccharomyces cerevisiae strains overexpressing the TKL1 and TAL1 genes encoding the pentose phosphate pathway enzymes transketolase and transaldolase. Appl Environ Microbiol. PMID 8534086